A schematic model of the signalling pathway involved in ALFPm3 and ALFPm6 transcriptional regulation
Regulation of antilipopolysaccharide factors, ALFPm3 and ALFPm6, in Penaeus monodon. Pitchayanan Kamsaeng, et al. Sci Rep. 2017;7:12694. PMC5627258, F6
